Neuroprotective effects of KBs and KD by providing energy source and improving mitochondrial dysfunction in the brain
Molecular Mechanisms of Neuroprotection by Ketone Bodies and Ketogenic Diet in Cerebral Ischemia and Neurodegenerative Diseases. Jiwon Jang, et al. Int J Mol Sci. 2024 Jan;25(1). PMC10779133, F2

Neuroprotective effects of KBs and KD by providing energy source and improving mitochondrial dysfunction in the brain. (A) KBs serve as energy fuel for the brain. KBs promote ATP production by decreasing the NAD+/NADH ratio and increasing the coenzyme Q/QH2 ratio and ΔG’ of ATP hydrolysis. KBs exert neuroprotective effects through its use as an energy fuel. (B) KBs exert beneficial effects by improving mitochondrial function. KBs and KD improve mitochondrial dysfunction by increasing mitochondrial biogenesis through SIRT1/2/3, AMPK, PGC1α, and FOXO1/3a pathways after increasing NAD+ production. KBs and KD also increase mitochondrial respiration through PGC1α, complex I/II. The signaling pathways mediated by KBs and KD improve mitochondrial quality control and increase ATP production, resulting in neuroprotection. All arrows indicate activation

Candidate Homo sapiens genes, from OCR of the figure and alias matching: SIRT3, SIRT2, SIRT1, FOXO1
